Using targeted and untargeted metabolomics to decipher enzyme and pathway functions
Metabolomic strategies to map functions of metabolic pathways. Melinda M. Mulvihill, et al. Am J Physiol Endocrinol Metab. 2014 Aug 1;307(3):E237-E244. PMC4121574, F1

Using targeted and untargeted metabolomics to decipher enzyme and pathway functions. A and B: functional targeted and untargeted metabolomic platforms (A) have arisen to assist in characterizing the functions of metabolic enzymes in complex biological systems (B). In a typical functional metabolomic experiment, one can comparatively profile alterations in the metabolome, comparing a control group to impairment or overexpression of a given metabolic enzyme in a complex biological or disease sample. This experiment can be comparing groups such as wild-type (+/+) vs. knockout (−/−) samples, vehicle- vs. enzyme inhibitor-treated samples, shControl vs. shEnzyme, or control vs. enzyme overexpression. Elevated or reduced metabolites from blocking an enzyme will assist in assigning substrate/product relationships but also metabolic pathway connectivities.
